# [3H]epibatidine
Type: synthetic organic

Targets:
- nicotinic acetylcholine receptor α2 subunit [Chrna2] (agonist, full agonist; pKd 10.7-11.0; rat; α2β2)
- nicotinic acetylcholine receptor α2 subunit [CHRNA2] (agonist, full agonist; pKd 10.4; human; α2β4)
- nicotinic acetylcholine receptor α2 subunit [Chrna2] (agonist, full agonist; pKd 10.1-10.1; rat; α2β4)
- nicotinic acetylcholine receptor α3 subunit [CHRNA3] (agonist, full agonist; pKd 11.1; human; α3β2)
- nicotinic acetylcholine receptor α3 subunit [Chrna3] (agonist, full agonist; pKd 10.5-10.9; rat; α3β2)
- nicotinic acetylcholine receptor α3 subunit [Chrna3] (agonist, full agonist; pKd 9.5-9.5; rat; α3β4)
- nicotinic acetylcholine receptor α3 subunit [CHRNA3] (agonist, full agonist; pKd 9.6; human; α3β4)
- nicotinic acetylcholine receptor α4 subunit [CHRNA4] (agonist, full agonist; pKd 10.5-11.0; human; α4β2)
- nicotinic acetylcholine receptor α4 subunit [CHRNA4] (agonist, full agonist; pKd 9.7; human; α4β4)
- nicotinic acetylcholine receptor α4 subunit [Chrna4] (agonist, full agonist; pKd 9.0-9.1; rat; α4β4)
- nicotinic acetylcholine receptor α4 subunit [Chrna4] (agonist, full agonist; pKd 9.3-9.5; rat; α4β2)
- nicotinic acetylcholine receptor α6 subunit (agonist, full agonist; pKd 10.5; chicken; native α6β4*)
- nicotinic acetylcholine receptor α7 subunit [CHRNA7] (agonist, full agonist; pKd 12.2; human; (α7)5)
- nicotinic acetylcholine receptor α8 subunit (avian) (pKd 9.7; human; (α8)5)